Relations of Homo sapiens ANP32B in Comparative Toxicogenomics Database, through Pathway Commons
Gene-to-gene relations here were derived automatically, often by joining two papers through a shared chemical. They need not mean that one gene acts on the other.

ANP32B has its expression controlled by FGF2 [PMID 37664457]; NAT10 [PMID 35877022].
ANP32B has its state changed by GSTA1 [PMID 20672371, 20933509]; GSTM1 [PMID 20672371, 20933509]; GSTP1 [PMID 20672371, 20933509]; OGA.
ANP32B is affected by Arsenic Trioxide [PMID 20458559]; Bisphenol B [PMID 34186270]; CGP 52608 [PMID 28238834]; Delta(9)-tetrahydrocannabinol [PMID 29691375]; N(alpha)-methyl-L-tryptophan [PMID 31054353]; Selenium [PMID 19244175]; Vitamin E [PMID 19244175]; aminoglutethimide [PMID 26102013]; aristolochic acid A [PMID 33212167]; benzo[a]pyrene [PMID 15034205, 32234424]; benzo[a]pyrene diol epoxide I [PMID 19150397, 20382639]; bisphenol A [PMID 21786754, 25181051, 30903817, 34186270, 37567409]; busulfan [PMID 20933509]; butanal [PMID 26079696]; cannabidiol [PMID 27918106]; chloropicrin [PMID 26352163]; clofarabine [PMID 20933509]; cyclosporin A [PMID 20106945]; diethylstilbestrol [PMID 36621641]; diuron [PMID 35967413]; doxorubicin [PMID 29803840]; enzyme inhibitor [PMID 23301498]; ivermectin [PMID 32959892]; menadione [PMID 20044591]; propanal [PMID 26079696].
ANP32B is affected by thimerosal [PMID 27188386]; trichloroethene [PMID 26018768]; trichostatin A [PMID 28542535]; valproic acid [PMID 15901671, 20546886, 21427059, 23179753, 25979313, 27188386 and 2 more]; vorinostat [PMID 27188386].
ANP32B is in a complex with RORA.